Influence of pH on Inulin Conversion to 2,3-Butanediol by Bacillus licheniformis 24: A Gene Expression Assay
Influence of pH on Inulin Conversion to 2,3-Butanediol by Bacillus licheniformis 24: A Gene Expression Assay. Lidia Tsigoriyna, et al. Int J Mol Sci. 2023 Sep;24(18):14065. PMC10531509, F1

The metabolic pathway of inulin conversion to 2,3-butanediol by B. licheniformis (based on Maina et al. []. Designations: FOS, fructooligosaccharides; enzymes: 1, fructan β-fructosidase, EC 3.2.1.80; 2, endolevanase, EC 3.2.1.65; 3, β-fructofuranosidase, EC 3.2.1.26; 4, levansucrase, EC 2.4.1.10; 5, pyruvate kinase; 6, α-acetolactate synthase; 7, α-acetolactate decarboxylase; 8, diacetyl reductase (DAR); and 9, acetoin reductase (2,3-BD dehydrogenase). The conversion of acetolactate to diacetyl is spontaneous in the presence of oxygen.
